The Membrane-penitrating Cyclic Peptide (MpCP) Family (TC 1.D.269)
============================================================

Transporter Classification Database family. Class 1: Channels/Pores; subclass 1.D: Non-Ribosomally Synthesized Channels.

1.D.169. The Membrane-penitrating Cyclic Peptide (MpCP) Family Cyclic peptides are prized for their remarkable bioactivity and stability. CCPep, is an AI-driven de novo design framework that combines reinforcement and contrastive learning for efficient, customizable membrane-penetrating cyclic peptide design (Yunxiang et al. 2025). It assesses peptide membrane penetration with scoring models and optimizes transmembrane ability through reinforcement learning. Customization of peptides with specific properties is achieved via custom functions, while contrastive learning incorporates molecular dynamics simulation time series to capture dynamic penetration features, enhancing model performance. Results show that CCPep generated cyclic peptide sequences have a promising membrane penetration rate, with customizable chain length, natural amino acid ratio, and target segments. This framework offers an efficient tool for cyclic peptide drug design and paves the way for AI-driven multi-objective molecule design (Yunxiang et al. 2025).